Pathway: L-valine biosynthesis
Organism: Acinetobacter baumannii (strain AYE)

Class: Amino-acid biosynthesis

Sub-pathway: L-valine from pyruvate
Step 2 of 4: Ketol-acid reductoisomerase (NADP(+)), gene ilvC (ABAYE3238), UniProt B0V5G8, EC 1.1.1.86
  (2R)-2,3-dihydroxy-3-methylbutanoate + NADP(+) = (2S)-2-acetolactate + NADPH + H(+) [RHEA:22068]
  (2R,3R)-2,3-dihydroxy-3-methylpentanoate + NADP(+) = (S)-2-ethyl-2-hydroxy-3-oxobutanoate + NADPH + H(+) [RHEA:13493]
  Cofactors: Mg(2+)
  Function: Involved in the biosynthesis of branched-chain amino acids (BCAA). Catalyzes an alkyl-migration followed by a ketol-acid reduction of (S)-2-acetolactate (S2AL) to yield (R)-2,3-dihydroxy-isovalerate. In the isomerase reaction, S2AL is rearranged via a Mg-dependent methyl migration to produce 3-hydroxy-3-methyl-2-ketobutyrate (HMKB). In the reductase reaction, this 2-ketoacid undergoes a metal-dependent reduction by NADPH to yield (R)-2,3-dihydroxy-isovalerate.
  Evidence for the pathway: by sequence model
Step 3 of 4: Dihydroxy-acid dehydratase, gene ilvD (ABAYE0023), UniProt B0VAE1, EC 4.2.1.9
  (2R)-2,3-dihydroxy-3-methylbutanoate => 3-methyl-2-oxobutanoate + H2O [RHEA:24809]
  (2R,3R)-2,3-dihydroxy-3-methylpentanoate => (S)-3-methyl-2-oxopentanoate + H2O [RHEA:27694]
  Cofactors: [2Fe-2S] cluster, Mg(2+)
  Function: Functions in the biosynthesis of branched-chain amino acids. Catalyzes the dehydration of (2R,3R)-2,3-dihydroxy-3-methylpentanoate (2,3-dihydroxy-3-methylvalerate) into 2-oxo-3-methylpentanoate (2-oxo-3-methylvalerate) and of (2R)-2,3-dihydroxy-3-methylbutanoate (2,3-dihydroxyisovalerate) into 2-oxo-3-methylbutanoate (2-oxoisovalerate), the penultimate precursor to L-isoleucine and L-valine, respectively.
  Evidence for the pathway: by sequence model
